MNXR121219: N-terminal methionine N(alpha)-acetyltransferase NatE

Reaction: acetyl-CoA (MNXM1104266) + N-terminal L-methionyl-L-lysine residue (MNXM163489) = N-terminal N(alpha)-acetyl-L-methionyl-L-lysine residue (MNXM163505) + CoA (MNXM727276)
Not balanced or not checked.
EC numbers: 2.3.1.258 (N-terminal methionine N(alpha)-acetyltransferase NatE)

The same reaction in each source database:
- MetaCyc RXN-17867: acetyl-CoA + an N-terminal L-methionyl-L-lysyl-[protein] => an N-terminal Nalpha-acetyl-L-methionyl-L-lysyl-[protein] + coenzyme A + H+
